Regulon: RbkR regulon
Organism: Archaeoglobus profundus DSM 5631
Source: RegPrecise 3
Regulator type: Transcription factor
Size: 3 genes in 2 operons
Method: comparative genomics reconstruction; positions are relative to the first gene's start codon
Biological process: Riboflavin biosynthesis
Effector: Flavin mononucleotide
Regulator family: [Other]
Regulator locus tag: Arcpr_1275
Regulog: RbkR - Archaeoglobales

Regulated operons:
- rbkR-ribB. Site: CTTGAGAATCATCTCACG at -24 (score 5.2). Genes: rbkR (Arcpr_1275): DNA-binding HTH domain in riboflavin kinase / CTP-dependent archaeal riboflavin kinase; ribB (Arcpr_1274): 3,4-dihydroxy-2-butanone 4-phosphate synthase.
- ribBA. Site: TTTGAGATATATCTCAAA at -49 (score 6.3). Genes: ribBA (Arcpr_1140): 3,4-dihydroxy-2-butanone 4-phosphate synthase / GTP cyclohydrolase II (EC 3.5.4.25).
